MZ 4-71
Homo sapiens, Comparative Toxicogenomics Database, MeSH C095215

Effects on cell and tissue processes:
- MZ 4-71 results in decreased cell population proliferation, in Pancreas, Cell Line, Tumor (PMID 11390017)
